Text mining of the figure suggests these Homo sapiens genes: CDH13, DCHS1, FAT4, GPI, CDH10, CDH1, PCDH11Y, CDH2, APC, CDH5, AR

Caption: Selection of expression patterns and activities of members of the cadherin superfamily in cancer. Three cell types are partly depicted: a cancer cell, an endothelial cell, and another type of stromal cell. Protein domains in green are strongly homologous to those in the prototypic E-cadherin/CDH1. Domains in other colors deviate substantially in structure and function. Black dots represent Ca2+ ions. Arrows with minus sign symbols refer to direct or indirect inhibitory influences. Cadherins shown at the cancer cell surface are expressed at the apical membrane (T-cadherin/CDH13 above the tight junction, TJ), or at lateral membranes (E-cadherin/CDH1, N-cadherin/CDH2, cadherin-11/CDH11). The latter three probably occur as cis-homodimers. CDH1 is frequently inactivated in cancer cells, whereas the “mesenchymal” cadherins CDH2 and CDH11 are often up-regulated. CDH2 can interact with fibroblast growth factor receptor (FGFR), potentiating its signaling through the enzymes MAPK, PLCγ, and PI3K. Cadherins are prone to proteolytic processing (scissors symbols), which releases either the ectodomain or a carboxy-terminal fragment (CTF). In the case of CDH2, this CTF has been shown to enter the nucleus and inhibit the CREB binding protein (CBP). On neural activation, CDH2 and CDH11 associate with protocadherin-8 (PCDH8 or Arcadlin), which results in activation of the MAPKKK TAO2β, eventually leading to endocytosis of the cadherins. PCDH8 is often silenced in cancer cells, but it is unclear whether this is causally linked to up-regulation of mesenchymal cadherins. The transcriptional activity of β-catenin (β-ctn) in a nuclear complex with LEF/TCF, leads, amongst other effects, to androgen receptor (AR)-independent prostate cancer growth. This phenomenon is inhibited by sequestration of β-ctn by E-cadherin or by degradation of β-ctn after phosphorylation (-P) by GSK3β. Degradation of β-ctn occurs in a cytoplasmic degradation complex with APC (adenomatous polyposis coli protein), Axin, and Disheveled (DSH). However, nuclear β-ctn-LEF/TCF activity is stimulated by an unknown mechanism by a cytoplasmic variant of protocadherin-11Y (PCDH11Y) lacking a signal peptide because of a truncated aminoterminus (ΔN). Tumor-associated endothelial cells express VE-cadherin/CDH5, CDH2, and T-cadherin/CDH13. The latter is linked to the PM via a glycosylphosphatidylinositol (GPI) anchor and signals via secreted Grp78/BiP to an anti-apoptotic PI3K-AKT pathway. Dachsous-1 (DCHS1) and FAT4 are both huge cadherin-related proteins, interacting with each other in heterophilic (different protein types) and heterotypic (different cell types) ways. Silencing of human FAT4 is seen in breast cancer and its activation is linked in an unresolved way to the Hippo-YAP pathway, which controls organ size in Drosophila and is affected in several human cancers. See text for details and references. (a.o.) Amongst others; (EC) extracellular cadherin repeat; (PM) plasma membrane; (TK) tyrosine kinase domain.
Paper: Involvement of Members of the Cadherin Superfamily in Cancer. Geert Berx, et al. Cold Spring Harb Perspect Biol. 2009 Dec;1(6):a003129. PMC2882122, F4
Pathway figure: Selection of expression patterns and activities of members of the cadherin superfamily in cancer
